MNXR181993: 5-keto-D-fructose reductase (NADP+)

Reaction: beta-D-fructose + NADP(+) = H(+) + NADPH + 5-dehydro-D-fructose
Mass and charge balanced.
EC numbers: 1.1.1.124 (fructose 5-dehydrogenase (NADP(+)))

The same reaction in each source database:
- ModelSEED rxn36725 (5-keto-D-fructose reductase (NADP+); 5-ketofructose reductase (NADP); D-(-)fructose:(NADP+) 5-oxidoreductase; D-fructose:NADP+ 5-oxidoreductase; FRUCTOSE-5-DEHYDROGENASE-NADP+-RXN.c.metaexp.BETA-D-FRUCTOSE; fructose 5-(nicotinamide adenine dinucleotide phosphate) dehydrogenase; fructose 5-dehydrogenase (NADP); fructose 5-dehydrogenase (NADP+)): NADP + beta-D-Fructose = NADPH + H+ + 5-Dehydro-D-fructose
